The two modes of Gq/11-coupled receptor mechanisms in SCG neurons
Inositol Triphosphate-Mediated Ca2+ Signals Direct Purinergic P2Y Receptor Regulation of Neuronal Ion Channels. Oleg Zaika, et al. J Neurosci. 2007 Aug 15;27(33):8914-8926. PMC6672180, F9

Schematic representation of the two modes of Gq/11-coupled receptor mechanisms in SCG neurons. Both pathways involve activation of Gq/11 G-proteins, PLC, and PIP2 hydrolysis. The “mode 1” pathway suppresses M current (IM) and Ca2+ current (ICa) attributable to depletion of PIP2. Mode 1 does not elicit [Ca2+]i signals. The “mode 2” pathway does elicit [Ca2+]i signals and concurrently stimulates PIP2synthesis via NCS-1. Released Ca2+ binds to NCS-1 and to CaM. Ca2+/CaM binds to M channels, resulting in their inhibition.

Possible Homo sapiens genes, matched automatically to the figure's text: GUCY2D, CA2, KRIT1, PLCZ1, PLCE1, NCS1, PLCD3, PLCB1, PLCB3, PLCB2, PLCG2, PLCD4, FGFR3, PLCD1, PLCG1, PLCB4
